Lotus alkaloids exert neuroprotection by promoting neurogenesis
Neuroprotective Potential of Major Alkaloids from Nelumbo nucifera (Lotus): Mechanisms and Therapeutic Implications. Douyang Zhao, et al. Int J Mol Sci. 2025 Sep;26(17). PMC12428744, F6

Lotus alkaloids exert neuroprotection by promoting neurogenesis. Pronuciferine and nuciferine increase brain-derived neurotrophic factor (BDNF) levels by activating the TrkB receptor, which in turn triggers key signaling pathways such as mitogen-activated protein kinase (MAPK), extracellular signal-regulated kinase (ERK), and Phosphatidylinositol 3-kinase (PI3K/Akt). This subsequently activates the transcription factor cAMP Response Element-Binding Protein (CREB), which promotes the expression of neurogenic genes, including microtubule-associated protein 2 (MAP-2) and Myelin basic protein (MBP), thereby enhancing neurogenesis

Candidate Homo sapiens genes, from OCR of the figure and alias matching: BDNF, NTRK2, MAPK1, MAPK3, MAPK11, MAPK12, MAPK13, MAPK14, MAPK8, MAPK9, MAPK10, PIK3CA, PIK3CB, PIK3CD, PIK3CG, PIK3R3, PIK3R4, PIK3R5, PIK3R6, PIK3R1, PIK3R2, AKT1, AKT2, AKT3, EPHB2, MAP2, MASP2, MBP, MBL2, PRG2, CREB1, CREB3, CREB5, CREB3L1, CREB3L2, CREB3L3, CREB3L4, CREM, ATF1, ATF2
